Reaction: H+ + NADPH + D-Galacturonate <-> NADP+ + L-Galactonate (SABIO-RK)

Gallus gallus: alcohol dehydrogenase (NADP+) (EC 1.1.1.2). Source: Isolation and characterization of multiforms of aldehyde reductase in chicken kidney (PMID 6343086).
  - NADPH + D-Galacturonate + H+ => NADP+ + L-Galactonate; tissue kidney; rate law Michaelis-Menten; pH 6, 25 °C; concentration(NADPH) 8e-05 M, Vmax 0.0002067 mol s^-1 g^-1, Km(D-Galacturonate) 0.0011 M, concentration(D-Galacturonate) 0 to 0.01 M
  - H+ + D-Galacturonate + NADPH => NADP+ + L-Galactonate; tissue kidney; rate law Michaelis-Menten; pH 6, 25 °C; concentration(NADPH) 8e-05 M, concentration(D-Galacturonate) 0 to 0.01 M, Vmax 0.0001683 mol s^-1 g^-1, Km(D-Galacturonate) 0.0011 M
Oryctolagus cuniculus: aldehyde reductase (EC 1.1.1.21).
  - D-Galacturonate + H+ + NADPH => L-Galactonate + NADP+; pH 6, 25 °C; Km(D-Galacturonate) 0.0044 M, concentration(D-Galacturonate) 0 to 0.001 M, concentration(NADPH) 8e-05 M
Oryctolagus cuniculus: aldehyde reductase (EC 1.1.1.21), AKR1B1 (P15122). Source: Effects of elevated glucose concentrations on the metabolism of the aortic wall (PMID 4640951).
  - NADPH + D-Galacturonate + H+ => L-Galactonate + NADP+; tissue aorta; pH 6.2, 30 °C; concentration(NADPH) 0.0001 M, Km(D-Galacturonate) 0.56 M
Trichoderma reesei: D-galacturonate reductase (EC 1.1.1.365).
  - H+ + D-Galacturonate + NADPH => L-Galactonate + NADP+; rate law Michaelis-Menten; recombinant; pH 7, 30 °C; concentration(NADPH) 0.0002 M, concentration(D-Galacturonate) 0 to 0.08 M, Km(D-Galacturonate) 0.0044 M, Vmax 0.0008333 mol s^-1 g^-1
Trichoderma reesei: D-galacturonate reductase (EC 1.1.1.365), gar1 (Q3ZFI7). Source: Identification in the mold Hypocrea jecorina of the first fungal D-galacturonic acid reductase (PMID 16101307).
  - H+ + NADPH + D-Galacturonate => L-Galactonate + NADP+; tissue mycelium; rate law Michaelis-Menten; recombinant; pH 7, 30 °C; Vmax 0.0006667 mol s^-1 g^-1, concentration(D-Galacturonate) 0.48 M, Km(NADPH) 4.5e-05 M, concentration(NADPH) 0 to 0.001 M
  - NADP+ + L-Galactonate => H+ + D-Galacturonate + NADPH; tissue mycelium; rate law Michaelis-Menten; recombinant; pH 7, 30 °C; Vmax 3.333e-05 mol s^-1 g^-1, concentration(NADP+) 0.0002 M, Km(L-Galactonate) 0.004 M
  - L-Galactonate + NADP+ => NADPH + D-Galacturonate + H+; tissue mycelium; rate law Michaelis-Menten; recombinant; pH 7, 30 °C; Vmax 3.333e-05 mol s^-1 g^-1, concentration(L-Galactonate) 0.03 M, Km(NADP+) 1e-06 M